Type: synthetic organic

Targets:
1. histone deacetylase 1 [HDAC1] (inhibitor, inhibition, selective; pIC50 7.4; human; PMID 20201941)
2. histone deacetylase 3 [HDAC3] (inhibitor, inhibition, selective; pIC50 7.3; human; PMID 20201941)
3. histone deacetylase 6 [HDAC6] (inhibitor, inhibition, selective; pIC50 7.1; human; PMID 20201941)
4. histone deacetylase 8 [HDAC8] (inhibitor, inhibition; pIC50 6.1; human; PMID 20201941)

Ligand: resminostat